EC 1.3.1.24: biliverdin reductase (BRENDA) (part 4 of 4)

Gordon, D.M.; Adeosun, S.O.; Ngwudike, S.I.; Anderson, C.D.; Hall, J.E.; Hinds, T.D.; Stec, D.E. CRISPR Cas9-mediated deletion of biliverdin reductase A (BVRA) in mouse liver cells induces oxidative stress and lipid accumulation (2019), Arch. Biochem. Biophys., 672, 108072 .
Organisms: Mus musculus
Protein: Blvra (Q9CY64)
Function: malfunction (the loss of biliverdin reductase A results in the reduction of mitochondria number, decreased expression of markers of mitochondrial biogenesis, uncoupling, oxidation, and fusion, which paralleles reduced mitochondrial oxygen consumption. Biliverdin reductase A KO cells exhibit increased levels of ROS generation and decreased levels of superoxide dismutase mRNA expression); metabolism (critical role for biliverdin reductase A in protecting against lipid accumulation and oxidative stress in hepatocytes which may serve as a future therapeutic target for non-alcoholic fatty liver disease (NAFLD) and its progression to non-alcoholic steatohepatitis (NASH))
Source tissue: Hepa-1c1c7 cell; liver
Application: pharmacology (critical role for biliverdin reductase A in protecting against lipid accumulation and oxidative stress in hepatocytes which may serve as a future therapeutic target for non-alcoholic fatty liver disease (NAFLD) and its progression to non-alcoholic steatohepatitis (NASH))
Names used: biliverdin reductase A; BVRA

Mancuso, C. Biliverdin reductase as a target in drug research and development Facts and hypotheses (2021), Free Radic. Biol. Med., 172, 521-529 .
Organisms: Homo sapiens
Protein: BLVRA (P53004)
Function: metabolism (the enzyme catalyzes the reduction of heme-derived biliverdin into bilirubin, which is a powerful endogenous free radical scavenger); physiological function (the enzyme is involved in the pathogenesis of neurodegenerative, metabolic, cardiovascular and immune-inflammatory diseases as well as in cancer)
Source tissue: gastric fundus (mucosal epithelial cells and endothelium of intramural vessels)
Application: diagnostics (peripheral biomarker for the early diagnosis of Alzheimer's disease)
Names used: Biliverdin reductase-A

Solar, P.; Brazda, V.; Levin, S.; Zamani, A.; Jancalek, R.; Dubovy, P.; Joukal, M. Subarachnoid hemorrhage increases level of heme oxygenase-1 and biliverdin reductase in the choroid plexus (2020), Front. Cell. Neurosci., 14, 593305 .
Organisms: Rattus norvegicus
Protein: Blvra (P46844)
Function: metabolism (key enzymes of the hemoglobin degradation cascade. Biliverdin reductase is probably also involved in protecting choroid plexus epithelial cells and the blood-cerebrospinal fluid barrier from the negative effects of subarachnoid hemorrhage)
Expression: up-regulated (increased levels of heme oxygenase-1 and biliverdin reductase protein in the choroid plexus over the entire period following subarachnoid hemorrhage induction)
Source tissue: choroid plexus

Kim, S.J.; Shin, M.J.; Kim, D.W.; Yeo, H.J.; Yeo, E.J.; Choi, Y.J.; Sohn, E.J.; Han, K.H.; Park, J.; Lee, K.W.; Park, J.K.; Cho, Y.J.; Kim, D.S.; Eum, W.S.; Choi, S.Y. Tat-Biliverdin reductase A exerts a protective role in oxidative stress-induced hippocampal neuronal cell damage by regulating the apoptosis and MAPK signaling (2020), Int. J. Mol. Sci., 21, 2672 .
Organisms: Mus musculus
Protein: Blvra (Q9CY64)
Function: physiological function (the enzyme exerts a protective role in oxidative stress-induced hippocampal neuronal cell damage by regulating the apoptosis and MAPK signaling)
Source tissue: HT-22 cell (fusion protein Tat-biliverdin reductase A (Tat-BLVRA) is effiently transduced into HT-22 cells)
Purification: transduced fusion protein Tat-biliverdin reductase A (Tat-BLVRA)
Application: pharmacology (transduced fusion protein Tat-biliverdin reductase A (Tat-BLVRA) markedly inhibits cell death, DNA fragmentation, and generation of ROS. Transduced Tat-BLVRA inhibits the apoptosis and mitogen activated protein kinase (MAPK) signaling pathway and it passes through the blood-brain barrier (BBB) and significantly prevents hippocampal cell death in an ischemic model. Tat-BLVRA provides a possibility as a therapeutic molecule for ischemia)
Names used: biliverdin reductase A; BLVRA

Zhang, M.; Xin, W.; Yi, Z.; Li, Y.; Liu, Y.; Zhang, H.; Chen, H.; Chen, X.; Tan, S.; Zhu, D. Human biliverdin reductase regulates the molecular mechanism underlying cancer development (2018), J. Cell. Biochem., 119, 1337-1345 .
Organisms: Homo sapiens
Protein: BLVRA (P53004)
Substrates and products: bilirubin + NADP+ -> biliverdin + NADPH + H+
Function: physiological function (the enzyme regulates the molecular mechanism underlying cancer development)
Expression: up-regulated (expression is up-regulated in breast, lung, and liver cancers, but not ovarian cancer)
Application: diagnostics (antiapoptotic effect of the enzyme in cancers portens strategies for developing novel biomarkers and effective treatment ways for cancer patients)

Zhang, Y.; Ding, Y.; Lu, T.; Zhang, Y.; Xu, N.; McBride, D.W.; Tang, J.; Zhang, J.H. Biliverdin reductase-A attenuated GMH-induced inflammatory response in the spleen by inhibiting toll-like receptor-4 through eNOS/NO pathway (2018), J. Neuroinflammation, 15, 118 .
Organisms: Rattus norvegicus
Protein: Blvra (P46844)
Function: physiological function (a biliverdin reductase-A (BLVRA)-dependent mechanism regulates inflammatory responses and splenocyte death after germinal matrix hemorrhage (GMH))
Localisation: nucleus (eNOS-generated NO, in part, translocates the enzyme into the nucleus, where BLVRA inhibits toll-like receptor 4 (TLR4) expression)
Names used: Biliverdin reductase-A; BLVRA

Barone, E.; Tramutola, A.; Triani, F.; Calcagnini, S.; Di Domenico, F.; Ripoli, C.; Gaetani, S.; Grassi, C.; Butterfield, D.A.; Cassano, T.; Perluigi, M. Biliverdin reductase-A mediates the beneficial effects of intranasal insulin in Alzheimer Disease (2019), Mol. Neurobiol., 56, 2922-2943 .
Organisms: Mus musculus
Protein: Blvra (Q9CY64)
Function: drug target (the enzyme (BVR-A) is a potential therapeutic target to prevent brain insulin resistance in Alzheimer disease); malfunction (impairment of biliverdin reductase-A (BVR-A) is an early event leading to brain insulin resistance in Alzheimer disease. Cells lacking the enzyme (BVR-A) develop insulin resistance if treated with insulin and can be recovered from insulin resistance only if treated with a BVR-A-mimetic peptide)
Source tissue: brain
Names used: Biliverdin reductase-A; BVR-A